Pathway: L-isoleucine biosynthesis
Organism: Staphylococcus epidermidis (strain ATCC 12228 / FDA PCI 1200)

Class: Amino-acid biosynthesis

Sub-pathway: 2-oxobutanoate from L-threonine
Step 1 of 1: L-threonine dehydratase biosynthetic IlvA, gene ilvA (SE_1662), UniProt Q8CNK9, EC 4.3.1.19
  L-threonine = 2-oxobutanoate + NH4(+) [RHEA:22108]
  Cofactors: pyridoxal 5'-phosphate

Sub-pathway: L-isoleucine from 2-oxobutanoate
Step 2 of 4: Ketol-acid reductoisomerase (NADP(+)), gene ilvC (SE_1657), UniProt Q8CRQ6, EC 1.1.1.86
  (2R)-2,3-dihydroxy-3-methylbutanoate + NADP(+) = (2S)-2-acetolactate + NADPH + H(+) [RHEA:22068]
  (2R,3R)-2,3-dihydroxy-3-methylpentanoate + NADP(+) = (S)-2-ethyl-2-hydroxy-3-oxobutanoate + NADPH + H(+) [RHEA:13493]
  Cofactors: Mg(2+)
  Evidence for the pathway: by sequence model
Step 3 of 4: Dihydroxy-acid dehydratase, gene ilvD (SE_1654), UniProt Q8CNL6, EC 4.2.1.9
  (2R)-2,3-dihydroxy-3-methylbutanoate => 3-methyl-2-oxobutanoate + H2O [RHEA:24809]
  (2R,3R)-2,3-dihydroxy-3-methylpentanoate => (S)-3-methyl-2-oxopentanoate + H2O [RHEA:27694]
  Cofactors: [2Fe-2S] cluster, Mg(2+)
  Function: Functions in the biosynthesis of branched-chain amino acids. Catalyzes the dehydration of (2R,3R)-2,3-dihydroxy-3-methylpentanoate (2,3-dihydroxy-3-methylvalerate) into 2-oxo-3-methylpentanoate (2-oxo-3-methylvalerate) and of (2R)-2,3-dihydroxy-3-methylbutanoate (2,3-dihydroxyisovalerate) into 2-oxo-3-methylbutanoate (2-oxoisovalerate), the penultimate precursor to L-isoleucine and L-valine, respectively.
  Evidence for the pathway: by sequence model
Step 4 of 4: Probable branched-chain-amino-acid aminotransferase, gene ilvE (SE_0318), UniProt Q8CQ78, EC 2.6.1.42
  L-leucine + 2-oxoglutarate = 4-methyl-2-oxopentanoate + L-glutamate [RHEA:18321]
  L-isoleucine + 2-oxoglutarate = (S)-3-methyl-2-oxopentanoate + L-glutamate [RHEA:24801]
  L-valine + 2-oxoglutarate = 3-methyl-2-oxobutanoate + L-glutamate [RHEA:24813]
  Cofactors: pyridoxal 5'-phosphate
